Relations of Homo sapiens PLA2G1B in KEGG, through Pathway Commons
Pathway Commons derived these pairs by rule from the database's reactions. Any PMIDs belong to those reactions, and may not test the pair.

PLA2G1B catalyses a step that follows the step catalysed by ACAA1; ACOT12; ACOT4; AWAT2; CPT1A; CPT1B; CPT1C; CPT2; DLAT; ELOVL6; GCAT; GNPNAT1; LRAT; PIGG; SOAT1.
PLA2G1B catalyses a step that precedes the step catalysed by AACS; AASDHPPT; ACAA1; ACER3; ALDH3A1; ALDH3A2; AWAT2; CPT1A; CPT1B; CPT1C; CPT2; DLAT; ELOVL6; GCAT; LRAT; SOAT1.